MNXR160936: Phospholipase A2 (18:0/18:3(6Z,9Z,12Z)) (phosphatidylcholine)

Reaction: 1-18:0-2-lysophosphatidylcholine (MNXM1091651) + (6Z,9Z,12Z)-octadecatrienoate (MNXM3995) = Phosphatidylcholine(18:0/18:3(6Z,9Z,12Z)) (MNXM1093754) + H2O (WATER)
Not balanced or not checked.
Compounds:
- 1-18:0-2-lysophosphatidylcholine (MNXM1091651; biggM:1agpc180)
- (6Z,9Z,12Z)-octadecatrienoate (MNXM3995; chebi:32391), C18H29O2, charge -1, SMILES CCCCC/C=C\C/C=C\C/C=C\CCCCC(=O)[O-]
- Phosphatidylcholine(18:0/18:3(6Z,9Z,12Z)) (MNXM1093754; biggM:pc180183n6)
- H2O (WATER; mnx:WATER), H2O, charge 0, SMILES [H]O[H]

The same reaction in each source database:
- BiGG PLA2PC_STC_GLNA_c (Phospholipase A2 (18:0/18:3(6Z,9Z,12Z)) (phosphatidylcholine)): H+ + Gamma-linolenic acid + 1-18:0-2-lysophosphatidylcholine = H2O H2O + Phosphatidylcholine(18:0/18:3(6Z,9Z,12Z))
